iCstr1197FB23 (BioModels MODEL2304270003): Nicotinate and nicotinamide metabolism
Organism: Corynebacterium striatum
15 reactions and 14 genes.

1. L-aspartate oxidase, EC 1.4.3.16
   L-Aspartate + O2 -> Hydrogen peroxide + Iminoaspartate  (default)
   Genes: I6J27_12060
   Rhea 25876, 25877; KEGG R00481; MetaNetX MNXR96094

2. Quinolinate synthase, EC 2.5.1.72
   Dihydroxyacetone phosphate + Iminoaspartate -> 2 H2O + Phosphate + Quinolinate + H+  (default)
   Genes: I6J27_12065
   Rhea 25888, 25889; KEGG R04292; MetaNetX MNXR103400

3. Nicotinate-nucleotide diphosphorylase (carboxylating), EC 2.4.2.19
   2 H+ + 5-Phospho-alpha-D-ribose 1-diphosphate + Quinolinate -> CO2 + Nicotinate D-ribonucleotide + Diphosphate  (default)
   Genes: I6J27_12055
   Rhea 12733, 12734; KEGG R03348; MetaNetX MNXR101980

4. Nicotinate-nucleotide adenylyltransferase, EC 2.7.7.1, 2.7.7.18
   ATP + H+ + Nicotinate D-ribonucleotide <-> Deamino-NAD+ + Diphosphate  (default)
   Genes: I6J27_06355
   Rhea 22860, 22861; KEGG R03005; MetaNetX MNXR101978

5. Deamino-NAD+ nucleotidohydrolase, EC 3.6.1.22, 3.6.1.9
   Deamino-NAD+ + H2O -> AMP + 2 H+ + Nicotinate D-ribonucleotide  (default)
   Genes: I6J27_12475
   KEGG R03004; MetaNetX MNXR97624

6. 5'-nucleotidase, EC 3.1.3.-, 3.1.3.5
   H2O + Nicotinate D-ribonucleotide -> Nicotinate D-ribonucleoside + Phosphate  (default)
   Rhea 30935, 30936; KEGG R03346; MetaNetX MNXR102027

7. NAD synthase (nh3), EC 6.3.1.5, 6.3.5.1
   ATP + Deamino-NAD+ + Ammonium -> AMP + H+ + Nicotinamide adenine dinucleotide + Diphosphate  (default)
   Genes: I6J27_05500
   Rhea 21188, 21189; KEGG R00189; MetaNetX MNXR101897

8. NAD diphosphatase, EC 3.6.1.22, 3.6.1.9
   H2O + Nicotinamide adenine dinucleotide -> AMP + 2 H+ + NMN  (default)
   Genes: I6J27_10485 or I6J27_12475
   Rhea 11800, 11801; KEGG R00103; MetaNetX MNXR101861

9. Nicotinamide-nucleotide adenylyltransferase, EC 2.7.7.1, 2.7.7.18
   ATP + H+ + NMN -> Nicotinamide adenine dinucleotide + Diphosphate  (default)
   Genes: I6J27_06355
   Rhea 21360, 21361; KEGG R00137; MetaNetX MNXR95841

10. Nicotinamide-nucleotide amidase, EC 3.5.1.42
   H2O + NMN -> Ammonium + Nicotinate D-ribonucleotide  (default)
   Genes: I6J27_08160
   Rhea 12400, 12401; KEGG R02322; MetaNetX MNXR101969

11. NAD kinase, EC 2.7.1.23
   ATP + Nicotinamide adenine dinucleotide -> ADP + H+ + Nicotinamide adenine dinucleotide phosphate  (default)
   Genes: I6J27_09205
   Rhea 18629, 18630; KEGG R00104; MetaNetX MNXR101882

12. NAD nucleosidase, EC 3.2.2.5, 3.2.2.6, 3.5.1.-
   H2O + Nicotinamide adenine dinucleotide -> ADPribose + H+ + Nicotinamide  (default)
   Rhea 16301, 16302; KEGG R00102; MetaNetX MNXR101888

13. Nicotinamidase, EC 3.5.1.19
   H2O + Nicotinamide -> Nicotinate + Ammonium  (default)
   Genes: I6J27_05720
   Rhea 14545, 14546; KEGG R01268; MetaNetX MNXR101977

14. Succinate-semialdehyde dehydrogenase (NAD), EC 1.2.1.16, 1.2.1.24
   H2O + Nicotinamide adenine dinucleotide + Succinic semialdehyde -> 2 H+ + Nicotinamide adenine dinucleotide - reduced + Succinate  (default)
   Genes: I6J27_11285 or I6J27_12765 or I6J27_12775 or I6J27_03485
   Rhea 13217, 13218; KEGG R00713; MetaNetX MNXR104540

15. Succinate-semialdehyde dehydrogenase (NADP), EC 1.2.1.16, 1.2.1.79
   H2O + Nicotinamide adenine dinucleotide phosphate + Succinic semialdehyde -> 2 H+ + Nicotinamide adenine dinucleotide phosphate - reduced + Succinate  (default)
   Genes: I6J27_11285 or I6J27_12765 or I6J27_12775 or I6J27_03485
   Rhea 13213, 13214; KEGG R00714; MetaNetX MNXR104541